GMP biosynthesis in Staphylococcus saprophyticus subsp. saprophyticus (strain ATCC 15305 / DSM 20229 / NCIMB 8711 / NCTC 7292 / S-41)

Class: Purine metabolism

Sub-pathway: GMP from XMP (L-Gln route)
Step 1 of 1: GMP synthase [glutamine-hydrolyzing], gene guaA (SSP2322), UniProt Q49UU9, EC 6.3.5.2
  XMP + L-glutamine + ATP + H2O = GMP + L-glutamate + AMP + diphosphate + 2 H(+) [RHEA:11680]
  Evidence for the pathway: by sequence model
